MNXR180853: triacylglycerol acylhydrolase (18:1(11Z)/18:1(9Z)/18:1(9Z))

Reaction: (9Z)-octadecenoate (MNXM1364393) + 1,2-Diacyl-sn-glycerol (1-(11Z)-octadecenoyl,2-(9Z)-octadecenoyl, 18:1(11Z)/18:1(9Z)) (MNXM145566) = Triacylglycerol (18:1(11Z)/18:1(9Z)/18:1(9Z)) (MNXM728171) + H2O (WATER)
Not balanced or not checked.

The same reaction in each source database:
- ModelSEED rxn35120 (triacylglycerol acylhydrolase (18:1(11Z)/18:1(9Z)/18:1(9Z)); R_TAGAH18111Z1819Z1819Z): H2O + Triacylglycerol (18:1(11Z)/18:1(9Z)/18:1(9Z)) = H+ + 1,2-Diacyl-sn-glycerol (1-(11Z)-octadecenoyl,2-(9Z)-octadecenoyl, 18:1(11Z)/18:1(9Z)) + octadecenoate (18:1(9Z))
